Beyond the cell factory: Homeostatic regulation of and by the UPRER
Beyond the cell factory: Homeostatic regulation of and by the UPRER. Melissa G. Metcalf, et al. Sci Adv. 2020 Jul;6(29):eabb9614. PMC7439504, F6

The IRE1/XBP1 pathway has been shown to regulate autophagy both through direct transcriptional regulation of autophagic genes downstream of XBP1s and indirectly through other signaling molecules, including FOXO1 and JNK. IRE1 can promote JNK signaling through TRAF2-mediated pathways similar to the apoptosis machinery and thus activate BCL1/2 to promote autophagy. XBP1s can also activate autophagy either by inhibiting FOXO1 signaling, which releases its inhibitory effect on autophagy, or by promoting conversion of LC3 I to LC3 II.

Possible Homo sapiens genes, matched automatically to the figure's text: TRAF2, FOXO1, BCL2
Possible Mus musculus genes, matched automatically to the figure's text: Traf2, Foxo1, Bcl2
